Pathway figure: Epidermal growth factor receptor (EGFR), signal transducer and activator of transcription 3 (STAT3), and Src-YES-associated protein 1 (YAP1) crosstalk
Paper: Co-activation of STAT3 and YES-Associated Protein 1 (YAP1) Pathway in EGFR-Mutant NSCLC. Imane Chaib, et al. J Natl Cancer Inst. 2017 Sep;109(9):djx014. PMC5409000, F6
Text mining of the figure suggests these Homo sapiens genes: EGFR, TRAF2, JAK2, SRC, PXN, RELA, TEAD1, STAT3

Caption: Epidermal growth factor receptor (EGFR), signal transducer and activator of transcription 3 (STAT3), and Src-YES-associated protein 1 (YAP1) crosstalk. EGFR-activating mutations located in the tyrosine kinase domains and mainly in the form of a base-pair deletion at exon 19 (ΔE746_A750) or a point mutation at exon 21 (L858R) enhance cell growth and invasion via tyrosine phosphorylation and lead to the activation of mitogen-activated protein kinase (MAPK), STAT3, and AKT pathways. Ras-ERK signaling promotes cell growth and decreases apoptosis-related BIM expression. SHP2 modulates signals of receptor tyrosine kinases at the level of Ras. Phosphorylation of the tyrosine residue 705 of cytoplasmic STAT3 in response to activated EGFR promotes STAT3 homodimerization, which leads to nucleus translocation and DNA binding. IL-6 signals via receptor complexes, which contain gp130, the common signal-transducing protein of the IL-6 family of cytokines and IL-6R. IL-6R is not a signal transducer, but its function is to present IL-6 to the signal-transducer gp130, resulting in phosphorylation of gp130 by JAK2 and recruitment of STAT3. In EGFR TKI–resistant cells, paracrine or autocrine stimulation of the TGF-β axis drives expression of IL-6 and activation of STAT3, unleashing the cells from their EGFR activity dependency. gp130 associates with Src and YES and triggers activation of YAP1 through phosphorylation on the tyrosine residue 357, independently of STAT3. YAP1 is normally kept inactive in the cytoplasm through phosphorylation on serine residue 127 by the Hippo effector kinase LATS. EGFR inhibition promotes immediate ubiquitination of TRAF2, which is essential for RIP1 and IKK activation, IkB phosphorylation, and degradation and NF-κB (RelA) nuclear translocation. NF-κB-induced IL-6 ensures STAT3 activation. TPCA-1 is a STAT3 inhibitor. AZD0530 (saracatinib) is a potent, orally administered small molecule that inhibits Src by blocking the ATP-binding site of Src kinases. BIM = Bcl2 interacting mediator of cell death; CTGF = connective tissue growth factor; ERK = extracellular signal-regulated kinase; gp130 = glycoprotein 130; IkB = nuclear factor of kappa light polypeptide gene enhancer in B-cells inhibitor; IKK = IkB kinase; IL-6 = interleukin 6; IL-6R = IL-6 receptor; JAK2 = Janus kinase 2; LATS1/2 = large tumor suppressor kinase 1 and 2; MEK = mitogen-activated protein kinase; MTOR = mechanistic target of rapamycin; P 70 S6K = ribosomal protein S6 kinase beta-1; NF-κB = nuclear factor kappa light chain enhancer of activated B cells; PI3K = phosphatidylinositide 3 kinase; P XN = paxillin; RelA = v-rel reticuloendotheliosis viral oncogene homolog A; RIP1 = receptor-interacting protein 1; Ser = serine; SHP2 = Src homology region 2–containing protein tyrosine phosphatase 2; STAT3 = signal transducer and activator of transcription 3; TEAD1 = TEA domain transcription factor 1; TGF-beta = transforming growth factor beta; Thr = threonine; TRAF2 = TNF receptor–associated factor 2; Tyr = tyrosine; YAP1 = YES-associated protein 1.
